Organism: Staphylococcus aureus (strain N315)

Sub-pathway: (S)-tetrahydrodipicolinate from L-aspartate
Step 3 of 4: 4-hydroxy-tetrahydrodipicolinate synthase, gene dapA (SA1227), UniProt P63948, EC 4.3.3.7
  L-aspartate 4-semialdehyde + pyruvate = (2S,4S)-4-hydroxy-2,3,4,5-tetrahydrodipicolinate + H2O + H(+) [RHEA:34171]
  Location: Cytoplasm
  Function: Catalyzes the condensation of (S)-aspartate-beta-semialdehyde [(S)-ASA] and pyruvate to 4-hydroxy-tetrahydrodipicolinate (HTPA).
  Evidence for the pathway: by sequence model
Step 4 of 4: 4-hydroxy-tetrahydrodipicolinate reductase, gene dapB (SA1228), UniProt P63894, EC 1.17.1.8
  (S)-2,3,4,5-tetrahydrodipicolinate + NAD(+) + H2O = (2S,4S)-4-hydroxy-2,3,4,5-tetrahydrodipicolinate + NADH + H(+) [RHEA:35323]
  (S)-2,3,4,5-tetrahydrodipicolinate + NADP(+) + H2O = (2S,4S)-4-hydroxy-2,3,4,5-tetrahydrodipicolinate + NADPH + H(+) [RHEA:35331]
  Location: Cytoplasm
  Evidence for the pathway: by sequence model

Sub-pathway: LL-2,6-diaminopimelate from (S)-tetrahydrodipicolinate (acetylase route)
Step 1 of 3: 2,3,4,5-tetrahydropyridine-2,6-dicarboxylate N-acetyltransferase, gene dapH (SA1229), UniProt Q7A5P7, EC 2.3.1.89
  (S)-2,3,4,5-tetrahydrodipicolinate + acetyl-CoA + H2O = L-2-acetamido-6-oxoheptanedioate + CoA [RHEA:13085]
  Function: Catalyzes the transfer of an acetyl group from acetyl-CoA to tetrahydrodipicolinate.
  Evidence for the pathway: by sequence model

Sub-pathway: LL-2,6-diaminopimelate from (S)-tetrahydrodipicolinate (succinylase route)
Step 3 of 3: Succinyl-diaminopimelate desuccinylase, gene dapE (SA1814), UniProt Q99SN6, EC 3.5.1.18
  N-succinyl-(2S,6S)-2,6-diaminopimelate + H2O = (2S,6S)-2,6-diaminopimelate + succinate [RHEA:22608]
  Cofactors: Zn(2+), Co(2+)
  Function: Catalyzes the hydrolysis of N-succinyl-L,L-diaminopimelic acid (NSDAP), forming succinate and LL-2,6-diaminopimelate (DAP), an intermediate involved in the bacterial biosynthesis of L-lysine, an essential component of the Gram-positive bacterial cell walls.
  Evidence for the pathway: by similarity

Pathway: L-lysine biosynthesis via DAP pathway (amino-acid biosynthesis) in Staphylococcus aureus (strain N315).
